Candidate Homo sapiens genes, from OCR of the figure and alias matching: WNT3A, LRP5, FZD5, RUNX2, ENC1

Caption: A scheme illustrating potential mechanisms by which nandrolone reduces bone loss after SCI. Small arrows indicate the direction of change after SCI. The findings of our study suggest that nandrolone increases levels of Wnt3a, LRP5, and Fzd5, and activates Wnt-signaling pathway, resulting in an increase in OPG/RANKL ratio, thereby inhibiting osteoclast differentiation. These effects of nandrolone are accompanied by increases in expression of RunX2 and ENC1, which may act by promoting osteoblast differentiation. These effects lead to a protection against bone loss after SCI.
Paper: Anabolic steroids reduce spinal cord injury-related bone loss in rats associated with increased Wnt signaling. Li Sun, et al. J Spinal Cord Med. 2013 Nov;36(6):616-622. PMC3831322, F5
Pathway figure: Scheme illustrating potential mechanisms by which nandrolone reduces bone loss after SCI
